MNXR114393: reaction in the MetaNetX namespace

Reaction: NADH (MNXM10) + H(+) (MNXM1) + 2,5-Dichloro-p-benzoquinone (MNXM9774) = 2,5-dichlorohydroquinone (MNXM2915) + NAD(+) (MNXM8)
Mass and charge balanced.
Compounds:
- NADH (MNXM10; chebi:57945), C21H27N7O14P2, charge -2, SMILES NC(=O)C1=CN([C@@H]2O[C@H](COP(=O)([O-])OP(=O)([O-])OC[C@H]3O[C@@H](N4C=NC5=C4N=CN=C5N)[C@H](O)[C@@H]3O)[C@@H](O)[C@H]2O)C=CC1
- H(+) (MNXM1; mnx:PROTON), H, charge 1, SMILES [H+]
- 2,5-Dichloro-p-benzoquinone (MNXM9774; keggC:C21104), C6H2Cl2O2, charge 0, SMILES O=C1C=C(Cl)C(=O)C=C1Cl
- 2,5-dichlorohydroquinone (MNXM2915; chebi:27545), C6H4Cl2O2, charge 0, SMILES OC1=CC(Cl)=C(O)C=C1Cl
- NAD(+) (MNXM8; chebi:57540), C21H26N7O14P2, charge -1, SMILES NC(=O)C1=CC=C[N+]([C@@H]2O[C@H](COP(=O)([O-])OP(=O)([O-])OC[C@H]3O[C@@H](N4C=NC5=C4N=CN=C5N)[C@H](O)[C@@H]3O)[C@@H](O)[C@H]2O)=C1

The same reaction in each source database:
- KEGG R11092: 2,5-Dichloro-p-benzoquinone + NADH + H+ <=> 2,5-Dichlorohydroquinone + NAD+
